# hsa-miR-6516-3p

Organism: Homo sapiens
Source: miRTarBase
Content: experimentally tested microRNA to target interactions; genes are those of the organism named

Weak evidence from HITS-CLIP, PMID 19536157 (8):
- METTL15 (methyltransferase 15, mitochondrial 12S rRNA N4-cytidine)
- OTUD3 (OTU deubiquitinase 3)
- RIOX2 (ribosomal oxygenase 2)
- TENM1 (teneurin transmembrane protein 1)
- TMED7 (transmembrane p24 trafficking protein 7)
- TNPO3 (transportin 3)
- YIPF6 (Yip1 domain family member 6)
- ZBTB46 (zinc finger and BTB domain containing 46)

Weak evidence from HITS-CLIP, PMID 21572407 (1):
NBPF10

Weak evidence from HITS-CLIP, PMID 23313552 (5):
ATP1B3, INSIG1, NUDT16, P4HB, RNF144B

Weak evidence from HITS-CLIP, PMID 23824327 (12):
AGPS BLOC1S5 CACNA1A CD226 CD36 DERL2 GEMIN6 HSPD1 INTU ODAPH PTPRJ USF3

Weak evidence from HITS-CLIP, PMID 24906430 (1):
- FAM241A (family with sequence similarity 241 member A)

Weak evidence from HITS-CLIP, PMID 27418678 (1):
- NRG2 (neuregulin 2)

Weak evidence from HITS-CLIP, PMID 28735896 (1):
- ABCF1 (ATP binding cassette subfamily F member 1)

Weak evidence from PAR-CLIP, HITS-CLIP, PMID 21572407 (1):
RAB11FIP3

Weak evidence from PAR-CLIP, PMID 20371350 (6):
BACH1, BTG2, MYBPC1, SESN3, SHISA9, ZNF791

Weak evidence from PAR-CLIP, PMID 21572407 (8):
- EHD3 (EH domain containing 3)
- TENT4B (terminal nucleotidyltransferase 4B)
- KIF11 (kinesin family member 11)
- ZNF766 (zinc finger protein 766)
- ADIPOR2 (adiponectin receptor 2)
- NUCKS1 (nuclear casein kinase and cyclin dependent kinase substrate 1)
- NAA25 (N-alpha-acetyltransferase 25, NatB auxiliary subunit)
- ARL13B (ARF like GTPase 13B)

Weak evidence from PAR-CLIP, PMID 22012620 (16):
- ANGPTL3 (angiopoietin like 3)
- C4orf36 (chromosome 4 open reading frame 36)
- CILK1 (ciliogenesis associated kinase 1)
- DNAJB4 (DnaJ heat shock protein family (Hsp40) member B4)
- EXO5 (exonuclease 5)
- EXOC6B (exocyst complex component 6B)
- KLRD1 (killer cell lectin like receptor D1)
- MKRN3 (makorin ring finger protein 3)
- RAB8B (RAB8B, member RAS oncogene family)
- RAF1 (Raf-1 proto-oncogene, serine/threonine kinase)
- RBM28 (RNA binding motif protein 28)
- SAR1B (secretion associated Ras related GTPase 1B)
- SPC25 (SPC25 component of NDC80 kinetochore complex)
- SULT1B1 (sulfotransferase family 1B member 1)
- TOGARAM2 (TOG array regulator of axonemal microtubules 2)
- TP53INP1 (tumor protein p53 inducible nuclear protein 1)

Weak evidence from PAR-CLIP, PMID 22100165 (2):
- IFIT1 (interferon induced protein with tetratricopeptide repeats 1)
- TBX18 (T-box transcription factor 18)

Weak evidence from PAR-CLIP, PMID 23446348 (10):
ZNF563 SRP72 PPIL1 MED12L RAB32 TMEM106B CFAP418 FOXL1 PAICS GPR137C

Weak evidence from PAR-CLIP, PMID 23592263 (6):
POLR3E, S100A11, CD55, CACNA2D3, RBM27, SPTY2D1

Weak evidence from PAR-CLIP, PMID 24398324 (5):
ZBTB34, NHLRC3, PARP15, XKR9, FGF5

Weak evidence from PAR-CLIP, PMID 26701625 (1):
WNT16

Weak evidence from PAR-CLIP, PMID 27292025 (1):
- CAPZA1 (capping actin protein of muscle Z-line subunit alpha 1)
